Krohn2011 - Cerebral amyloid-β proteostasis regulated by membrane transport protein ABCC1 (BioModels BIOMD0000000618)

Publication: PMID 21881209
Annotated as: GO:1990000, GO:0006810

Krohn2011 - Cerebral amyloid-β proteostasis regulated by membrane transport protein ABCC1
This model is described in the article:
Cerebral amyloid-β proteostasis is regulated by the membrane transport protein ABCC1 in mice.
Krohn M, Lange C, Hofrichter J, Scheffler K, Stenzel J, Steffen J, Schumacher T, Brüning T, Plath AS, Alfen F, Schmidt A, Winter F, Rateitschak K, Wree A, Gsponer J, Walker LC, Pahnke J.
J. Clin. Invest. 2011 Oct; 121(10): 3924-3931
Abstract:
In Alzheimer disease (AD), the intracerebral accumulation of amyloid-β (Aβ) peptides is a critical yet poorly understood process. Aβ clearance via the blood-brain barrier is reduced by approximately 30% in AD patients, but the underlying mechanisms remain elusive. ABC transporters have been implicated in the regulation of Aβ levels in the brain. Using a mouse model of AD in which the animals were further genetically modified to lack specific ABC transporters, here we have shown that the transporter ABCC1 has an important role in cerebral Aβ clearance and accumulation. Deficiency of ABCC1 substantially increased cerebral Aβ levels without altering the expression of most enzymes that would favor the production of Aβ from the Aβ precursor protein. In contrast, activation of ABCC1 using thiethylperazine (a drug approved by the FDA to relieve nausea and vomiting) markedly reduced Aβ load in a mouse model of AD expressing ABCC1 but not in such mice lacking ABCC1. Thus, by altering the temporal aggregation profile of Aβ, pharmacological activation of ABC transporters could impede the neurodegenerative cascade that culminates in the dementia of AD.

Compartments: Brain (size 1) BTO:0000142

Species
- M: initial 1.0439; fixed; CHEBI:64645. amyloid-β monomers
- N: initial 0; fixed
- A7: initial 0; fixed
- A8: initial 0; fixed
- A9: initial 0; fixed
- A10: initial 0; fixed
- A11: initial 0; fixed
- A12: initial 0; fixed
- A13: initial 0; fixed
- A14: initial 0; fixed
- A15: initial 0; fixed
- A16: initial 0; fixed
- A17: initial 0; fixed
- A18: initial 0; fixed
- A19: initial 0; fixed
- A20: initial 0; fixed
- A21: initial 0; fixed
- A22: initial 0; fixed
- A23: initial 0; fixed
- A24: initial 0; fixed
- A25: initial 0; fixed
- A26: initial 0; fixed
- A27: initial 0; fixed
- A28: initial 0; fixed
- A29: initial 0; fixed
- A30: initial 0; fixed
- A31: initial 0; fixed
- A32: initial 0; fixed
- A33: initial 0; fixed
- A34: initial 0; fixed
- A35: initial 0; fixed
- A36: initial 0; fixed
- A37: initial 0; fixed
- A38: initial 0; fixed
- A39: initial 0; fixed
- A40: initial 0; fixed
- A41: initial 0; fixed
- A42: initial 0; fixed
- A43: initial 0; fixed
- A44: initial 0; fixed
- A45: initial 0; fixed
- A46: initial 0; fixed
- A47: initial 0; fixed
- A48: initial 0; fixed
- A49: initial 0; fixed
- A50: initial 0; fixed
- A51: initial 0; fixed
- A52: initial 0; fixed
- A53: initial 0; fixed
- A54: initial 0; fixed
- soluble_obs: initial 1.0439; fixed
- insoluble_obs: initial 0; fixed

Rules and equations
- R_T = c_T * M
- insoluble = A15 * 15 + A16 * 16 + 17 * A17 + 18 * A18 + 19 * A19 + 20 * A20 + 21 * A21 + 22 * A22 + 23 * A23 + 24 * A24 + 25 * A25 + 26 * A26 + 27 * A27 + 28 * A28 + 29 * A29 + 30 * A30 + 31 * A31 + 32 * A32 + 33 * A33 + 34 * A34 + 35 * A35 + 36 * A36 + 37 * A37 + 38 * A38 + 39 * A39 + 40 * A40 + 41 * A41 + 42 * A42 + 43 * A43 + 44 * A44 + 45 * A45 + 46 * A46 + 47 * A47 + 48 * A48 + 49 * A49 + 50 * A50 + 51 * A51 + 52 * A52 + 53 * A53 + 54 * A54
- soluble = M + N * n_n + 7 * A7 + 8 * A8 + 9 * A9 + 10 * A10 + 11 * A11 + 12 * A12 + 13 * A13 + 14 * A14
- blocking = A15 + A16 + A17 + A18 + A19 + A20 + A21 + A22 + A23 + A24 + A25 + A26 + A27 + A28 + A29 + A30 + A31 + A32 + A33 + A34 + A35 + A36 + A37 + A38 + A39 + A40 + A41 + A42 + A43 + A44 + A45 + A46 + A47 + A48 + A49 + A50 + A51 + A52 + A53 + A54
- a_T = R_T * s_T^e_T / (s_T^e_T + blocking^e_T)
- I_net = P - a_T
- insoluble_obs = insoluble
- soluble_obs = soluble
- d(M)/dt = I_net - k_n * n_n * M^n_n - k_sol * N * M - k_sol * A7 * M - k_sol * A8 * M - k_sol * A9 * M - k_sol * A10 * M - k_sol * A11 * M - k_sol * A12 * M - k_sol * A13 * M - k_insol * A14 * M - k_insol * A15 * M - k_insol * A16 * M - k_insol * A17 * M - k_insol * A18 * M - k_insol * A19 * M - k_insol * A20 * M - k_insol * A21 * M - k_insol * A22 * M - k_insol * A23 * M - k_insol * A24 * M - k_insol * A25 * M - k_insol * A26 * M - k_insol * A27 * M - k_insol * A28 * M - k_insol * A29 * M - k_insol * A30 * M - k_insol * A31 * M - k_insol * A32 * M - k_insol * A33 * M - k_insol * A34 * M - k_insol * A35 * M - k_insol * A36 * M - k_insol * A37 * M - k_insol * A38 * M - k_insol * A39 * M - k_insol * A40 * M - k_insol * A41 * M - k_insol * A42 * M - k_insol * A43 * M - k_insol * A44 * M - k_insol * A45 * M - k_insol * A46 * M - k_insol * A47 * M - k_insol * A48 * M - k_insol * A49 * M - k_insol * A50 * M - k_insol * A51 * M - k_insol * A52 * M - k_insol * A53 * M
- d(N)/dt = k_n * M^n_n - k_sol * N * M
- d(A7)/dt = k_sol * N * M - k_sol * A7 * M
- d(A8)/dt = k_sol * A7 * M - k_sol * A8 * M
- d(A9)/dt = k_sol * A8 * M - k_sol * A9 * M
- d(A10)/dt = k_sol * A9 * M - k_sol * A10 * M
- d(A11)/dt = k_sol * A10 * M - k_sol * A11 * M
- d(A12)/dt = k_sol * A11 * M - k_sol * A12 * M
- d(A13)/dt = k_sol * A12 * M - k_sol * A13 * M
- d(A14)/dt = k_sol * A13 * M - k_insol * A14 * M
- d(A15)/dt = k_insol * A14 * M - k_insol * A15 * M
- d(A16)/dt = k_insol * A15 * M - k_insol * A16 * M
- d(A17)/dt = k_insol * A16 * M - k_insol * A17 * M
- d(A18)/dt = k_insol * A17 * M - k_insol * A18 * M
- d(A19)/dt = k_insol * A18 * M - k_insol * A19 * M
- d(A20)/dt = k_insol * A19 * M - k_insol * A20 * M
- d(A21)/dt = k_insol * A20 * M - k_insol * A21 * M
- d(A22)/dt = k_insol * A21 * M - k_insol * A22 * M
- d(A23)/dt = k_insol * A22 * M - k_insol * A23 * M
- d(A24)/dt = k_insol * A23 * M - k_insol * A24 * M
- d(A25)/dt = k_insol * A24 * M - k_insol * A25 * M
- d(A26)/dt = k_insol * A25 * M - k_insol * A26 * M
- d(A27)/dt = k_insol * A26 * M - k_insol * A27 * M
- d(A28)/dt = k_insol * A27 * M - k_insol * A28 * M
- d(A29)/dt = k_insol * A28 * M - k_insol * A29 * M
- d(A30)/dt = k_insol * A29 * M - k_insol * A30 * M
- d(A31)/dt = k_insol * A30 * M - k_insol * A31 * M
- d(A32)/dt = k_insol * A31 * M - k_insol * A32 * M
- d(A33)/dt = k_insol * A32 * M - k_insol * A33 * M
- d(A34)/dt = k_insol * A33 * M - k_insol * A34 * M
- d(A35)/dt = k_insol * A34 * M - k_insol * A35 * M
- d(A36)/dt = k_insol * A35 * M - k_insol * A36 * M
- d(A37)/dt = k_insol * A36 * M - k_insol * A37 * M
- d(A38)/dt = k_insol * A37 * M - k_insol * A38 * M
- d(A39)/dt = k_insol * A38 * M - k_insol * A39 * M
- d(A40)/dt = k_insol * A39 * M - k_insol * A40 * M
- d(A41)/dt = k_insol * A40 * M - k_insol * A41 * M
- d(A42)/dt = k_insol * A41 * M - k_insol * A42 * M
- d(A43)/dt = k_insol * A42 * M - k_insol * A43 * M
- d(A44)/dt = k_insol * A43 * M - k_insol * A44 * M
- d(A45)/dt = k_insol * A44 * M - k_insol * A45 * M
- d(A46)/dt = k_insol * A45 * M - k_insol * A46 * M
- d(A47)/dt = k_insol * A46 * M - k_insol * A47 * M
- d(A48)/dt = k_insol * A47 * M - k_insol * A48 * M
- d(A49)/dt = k_insol * A48 * M - k_insol * A49 * M
- d(A50)/dt = k_insol * A49 * M - k_insol * A50 * M
- d(A51)/dt = k_insol * A50 * M - k_insol * A51 * M
- d(A52)/dt = k_insol * A51 * M - k_insol * A52 * M
- d(A53)/dt = k_insol * A52 * M - k_insol * A53 * M
- d(A54)/dt = k_insol * A53 * M

Parameters
P = 91.239; c_T = 82.419; s_T = 17.744; e_T = 7.8115; k_n = 0.34508; k_sol = 0.34237; k_insol = 0.3586; n_n = 6